EC 3.5.1.40: acylagmatine amidase

Reaction catalysed:
- N(4)-benzoylagmatine + H2O = agmatine + benzoate
Comments:
- Also acts on acetylagmatine, propanoylagmatine and bleomycin B2.
Class: Hydrolases (EC 3.-.-.-) > Acting on carbon-nitrogen bonds, other than peptide bonds (EC 3.5.-.-) > In linear amides (EC 3.5.1.-)
Rhea reactions: N(4)-benzoylagmatine + H2O = agmatine + benzoate (RHEA:15065)
